CAPN9: pathway-derived functional interactions
Reactome functional interaction network. Organism: Homo sapiens.

CAPN9 acts on [catalysis] HTT.